Pathway figure: PKA Phosphorylation of NCLX Reverses Mitochondrial Calcium Overload and Depolarization, Promoting Survival of PINK1-Deficient Dopaminergic Neurons
Paper: PKA Phosphorylation of NCLX Reverses Mitochondrial Calcium Overload and Depolarization, Promoting Survival of PINK1-Deficient Dopaminergic Neurons. Marko Kostic, et al. Cell Rep. 2015 Oct 13;13(2):376-386. PMC4709126, F7

Caption: PINK1 deficiency leads to mitochondrial damage and depolarization, leading to inhibition of the Na+/Ca2+ exchanger NCLX, the major Ca2+ efflux pathway in mitochondria. The resulting buildup of mCa2+ overload, combined with mitochondrial depolarization, can result in the opening of the mitochondrial permeability transition pore. PKA independent of PINK1 activates NCLX via phosphorylation at S258. Phosphorylation of NCLX rescues its activity in PINK1-deficient neurons and stops this vicious cycle, leading to recovery of mitochondrial membrane potential, thus enhancing dopaminergic neuronal survival.
